Reaction: beta-nicotinamide D-riboside + H2O = D-ribose + H(+) + nicotinamide
Mass and charge balanced.
Compounds:
- beta-nicotinamide D-riboside (MNXM1101283; chebi:15927), C11H15N2O5, charge 1, SMILES NC(=O)C1=C[N+]([C@@H]2O[C@H](CO)[C@@H](O)[C@H]2O)=CC=C1
- H2O (WATER; mnx:WATER), H2O, charge 0, SMILES [H]O[H]
- D-ribose (MNXM1108051; chebi:47013), C5H10O5, charge 0, SMILES OC[C@H]1OC(O)[C@H](O)[C@@H]1O
- H(+) (MNXM1; mnx:PROTON), H, charge 1, SMILES [H+]
- nicotinamide (MNXM216; chebi:17154), C6H6N2O, charge 0, SMILES NC(=O)C1=CC=CN=C1

The same reaction in each source database:
- KEGG: Nicotinamide-beta-riboside + H2O <=> Nicotinamide + D-Ribose
- MetaCyc: 1-(beta-D ribofuranosyl)nicotinamide + H2O => D-ribofuranose + nicotinamide + H+
- Rhea: beta-nicotinamide D-riboside + H2O = D-ribose + nicotinamide + H(+)
- ModelSEED: H2O + N-Ribosylnicotinamide = H+ + D-Ribose + Nicotinamide

Names: N-ribosylnicotinamide ribohydrolase; N-Ribosylnicotinamide ribohydrolase; R01273; purine nucleosidase; uridine nucleosidase
EC numbers: 3.2.2.1 (purine nucleosidase); 3.2.2.3 (uridine nucleosidase)
Source identifiers: KEGG R01273, MetaCyc RXN-8441, Rhea 30743, ModelSEED rxn00942
MetaNetX MNXR106899
